Folic Acid (part 21 of 43)
Mus musculus, Comparative Toxicogenomics Database, MeSH D005492

- [Methionine deficiency co-treated with Choline deficiency co-treated with Folic Acid deficiency] results in decreased methylation of LMTK2 gene (PMID 20938992)
- [Methionine deficiency co-treated with Choline deficiency co-treated with Folic Acid deficiency] results in decreased methylation of LMX1A gene (PMID 20938992)
- [1,2-Dimethylhydrazine co-treated with Folic Acid] results in increased expression of LMX1B mRNA (PMID 22206623)
- [Methionine deficiency co-treated with Choline deficiency co-treated with Folic Acid deficiency] results in increased expression of LNX1 mRNA (PMID 20938992)
- [1,2-Dimethylhydrazine co-treated with Folic Acid] results in increased expression of LNX2 mRNA (PMID 22206623)
- [Methionine deficiency co-treated with Choline deficiency co-treated with Folic Acid deficiency] results in increased methylation of LNX2 gene (PMID 20938992)
- [1,2-Dimethylhydrazine co-treated with Folic Acid] results in decreased expression of LONP1 mRNA (PMID 22206623)
- [Methionine deficiency co-treated with Choline deficiency co-treated with Folic Acid deficiency] results in increased methylation of LONP1 gene (PMID 20938992)
- [Methionine deficiency co-treated with Choline deficiency co-treated with Folic Acid deficiency] results in decreased methylation of and results in increased expression of LONRF3 (PMID 20938992)
- [Methionine deficiency co-treated with Choline deficiency co-treated with Folic Acid deficiency] results in decreased methylation of LONRF3 gene (PMID 20938992)
- [Methionine deficiency co-treated with Choline deficiency co-treated with Folic Acid deficiency] results in increased expression of LONRF3 mRNA (PMID 20938992)
- [1,2-Dimethylhydrazine co-treated with Folic Acid] results in decreased expression of LOXL1 mRNA (PMID 22206623)
- [Methionine deficiency co-treated with Choline deficiency co-treated with Folic Acid deficiency] results in decreased methylation of and results in increased expression of LOXL1 (PMID 20938992)
- [Methionine deficiency co-treated with Choline deficiency co-treated with Folic Acid deficiency] results in decreased methylation of LOXL1 gene (PMID 20938992)
- [Methionine deficiency co-treated with Choline deficiency co-treated with Folic Acid deficiency] results in increased expression of LOXL1 mRNA (PMID 20938992)
- [Methionine deficiency co-treated with Choline deficiency co-treated with Folic Acid deficiency] results in increased expression of LOXL2 mRNA (PMID 20938992)
- [Methionine deficiency co-treated with Choline deficiency co-treated with Folic Acid deficiency] results in decreased methylation of LPAR1 gene (PMID 20938992)
- [Methionine deficiency co-treated with Choline deficiency co-treated with Folic Acid deficiency] results in increased expression of LPAR1 mRNA (PMID 20938992)
- [1,2-Dimethylhydrazine co-treated with Folic Acid] results in decreased expression of LPAR6 mRNA (PMID 22206623)
- [Methionine deficiency co-treated with Choline deficiency co-treated with Folic Acid deficiency] results in increased expression of LPCAT1 mRNA (PMID 20938992)
- [Methionine deficiency co-treated with Choline deficiency co-treated with Folic Acid deficiency] results in increased expression of LPCAT2 mRNA (PMID 20938992)
- [Methionine deficiency co-treated with Choline deficiency co-treated with Folic Acid deficiency] results in increased expression of LPIN3 mRNA (PMID 20938992)
- [Choline deficiency co-treated with Folic Acid deficiency co-treated with Methionine deficiency] results in increased expression of LPL mRNA (PMID 29127188)
- [Methionine deficiency co-treated with Choline deficiency co-treated with Folic Acid deficiency] results in increased expression of LPL mRNA (PMID 20938992)
- [1,2-Dimethylhydrazine co-treated with Folic Acid] results in decreased expression of LPO mRNA (PMID 22206623)
- Folic Acid inhibits the reaction [1,2-Dimethylhydrazine results in increased expression of LPP mRNA] (PMID 22206623)
- [Methionine deficiency co-treated with Choline deficiency co-treated with Folic Acid deficiency] results in increased methylation of LPP gene (PMID 20938992)
- [Methionine deficiency co-treated with Choline deficiency co-treated with Folic Acid deficiency] results in increased expression of LPXN mRNA (PMID 20938992)
- [Methionine co-treated with Choline co-treated with Folic Acid co-treated with Betaine co-treated with Vitamin B 12 co-treated with Zinc co-treated with Phenobarbital] results in increased expression of LRATD1 mRNA (PMID 33549593)
- [1,2-Dimethylhydrazine co-treated with Folic Acid] results in decreased expression of LRBA mRNA (PMID 22206623)
- [Methionine deficiency co-treated with Choline deficiency co-treated with Folic Acid deficiency] results in increased methylation of LRBA gene (PMID 20938992)
- Folic Acid inhibits the reaction [1,2-Dimethylhydrazine results in decreased expression of LRCH1 mRNA] (PMID 22206623)
- [Methionine deficiency co-treated with Choline deficiency co-treated with Folic Acid deficiency] results in decreased methylation of LRFN1 gene (PMID 20938992)
- [1,2-Dimethylhydrazine co-treated with Folic Acid] results in decreased expression of LRFN3 mRNA (PMID 22206623)
- Folic Acid inhibits the reaction [1,2-Dimethylhydrazine results in increased expression of LRFN4 mRNA] (PMID 22206623)
- [Methionine deficiency co-treated with Choline deficiency co-treated with Folic Acid deficiency] results in increased expression of LRFN4 mRNA (PMID 20938992)
- Folic Acid inhibits the reaction [1,2-Dimethylhydrazine results in increased expression of LRG1 mRNA] (PMID 22206623)
- [Methionine deficiency co-treated with Choline deficiency co-treated with Folic Acid deficiency] results in decreased methylation of LRG1 gene (PMID 20938992)
- [1,2-Dimethylhydrazine co-treated with Folic Acid] results in increased expression of LRIF1 mRNA (PMID 22206623)
- [1,2-Dimethylhydrazine co-treated with Folic Acid] results in decreased expression of LRIG1 mRNA (PMID 22206623)
- Folic Acid inhibits the reaction [1,2-Dimethylhydrazine results in decreased expression of LRIG2 mRNA] (PMID 22206623)
- [1,2-Dimethylhydrazine co-treated with Folic Acid] results in decreased expression of LRIG3 mRNA (PMID 22206623)
- [1,2-Dimethylhydrazine co-treated with Folic Acid] results in decreased expression of LRP1 mRNA (PMID 22206623)
- Folic Acid inhibits the reaction [1,2-Dimethylhydrazine results in increased expression of LRP10 mRNA] (PMID 22206623)
- [Methionine deficiency co-treated with Choline deficiency co-treated with Folic Acid deficiency] results in increased expression of LRP11 mRNA (PMID 20938992)
- [1,2-Dimethylhydrazine co-treated with Folic Acid] results in decreased expression of LRP12 mRNA (PMID 22206623)
- [Methionine deficiency co-treated with Choline deficiency co-treated with Folic Acid deficiency] results in increased expression of LRP12 mRNA (PMID 20938992)
- [1,2-Dimethylhydrazine co-treated with Folic Acid] results in decreased expression of LRPAP1 mRNA (PMID 22206623)
- [1,2-Dimethylhydrazine co-treated with Folic Acid] results in increased expression of LRPPRC mRNA (PMID 22206623)
- Folic Acid inhibits the reaction [1,2-Dimethylhydrazine results in increased expression of LRRC1 mRNA] (PMID 22206623)
- [Methionine deficiency co-treated with Choline deficiency co-treated with Folic Acid deficiency] results in decreased methylation of and results in increased expression of LRRC1 (PMID 20938992)
- [Methionine deficiency co-treated with Choline deficiency co-treated with Folic Acid deficiency] results in decreased methylation of LRRC1 gene (PMID 20938992)
- [Methionine deficiency co-treated with Choline deficiency co-treated with Folic Acid deficiency] results in increased expression of LRRC1 mRNA (PMID 20938992)
- [Methionine deficiency co-treated with Choline deficiency co-treated with Folic Acid deficiency] results in decreased methylation of LRRC15 gene (PMID 20938992)
- [1,2-Dimethylhydrazine co-treated with Folic Acid] results in decreased expression of LRRC19 mRNA (PMID 22206623)
- [Methionine deficiency co-treated with Choline deficiency co-treated with Folic Acid deficiency] results in increased expression of LRRC19 mRNA (PMID 20938992)
- [Methionine deficiency co-treated with Choline deficiency co-treated with Folic Acid deficiency] results in decreased methylation of LRRC20 gene (PMID 20938992)
- [Methionine co-treated with Choline co-treated with Folic Acid co-treated with Betaine co-treated with Vitamin B 12 co-treated with Zinc co-treated with Phenobarbital] results in increased expression of LRRC24 mRNA (PMID 33549593)
- [Methionine deficiency co-treated with Choline deficiency co-treated with Folic Acid deficiency] results in decreased methylation of LRRC24 gene (PMID 20938992)
- [Methionine deficiency co-treated with Choline deficiency co-treated with Folic Acid deficiency] results in increased expression of LRRC27 mRNA (PMID 20938992)
- [Methionine deficiency co-treated with Choline deficiency co-treated with Folic Acid deficiency] results in increased methylation of LRRC27 gene (PMID 20938992)
- [Methionine deficiency co-treated with Choline deficiency co-treated with Folic Acid deficiency] results in decreased methylation of LRRC4 gene (PMID 20938992)
- [1,2-Dimethylhydrazine co-treated with Folic Acid] results in decreased expression of LRRC41 mRNA (PMID 22206623)
- [Methionine deficiency co-treated with Choline deficiency co-treated with Folic Acid deficiency] results in increased expression of LRRC49 mRNA (PMID 20938992)
- [Methionine deficiency co-treated with Choline deficiency co-treated with Folic Acid deficiency] results in increased methylation of and results in decreased expression of LRRC56 (PMID 20938992)
- [Methionine deficiency co-treated with Choline deficiency co-treated with Folic Acid deficiency] results in increased methylation of LRRC56 gene (PMID 20938992)
- [1,2-Dimethylhydrazine co-treated with Folic Acid] results in increased expression of LRRC58 mRNA (PMID 22206623)
- Folic Acid inhibits the reaction [1,2-Dimethylhydrazine results in increased expression of LRRC59 mRNA] (PMID 22206623)
- [1,2-Dimethylhydrazine co-treated with Folic Acid] results in increased expression of LRRC61 mRNA (PMID 22206623)
- [1,2-Dimethylhydrazine co-treated with Folic Acid] results in increased expression of LRRC75A mRNA (PMID 22206623)
- [1,2-Dimethylhydrazine co-treated with Folic Acid] results in decreased expression of LRRC8A mRNA (PMID 22206623)
- [1,2-Dimethylhydrazine co-treated with Folic Acid] results in decreased expression of LRRC8D mRNA (PMID 22206623)
- [Methionine deficiency co-treated with Choline deficiency co-treated with Folic Acid deficiency] results in decreased methylation of LRRC8D gene (PMID 20938992)
- [Methionine deficiency co-treated with Choline deficiency co-treated with Folic Acid deficiency] results in increased expression of LRRC8E mRNA (PMID 20938992)
- [1,2-Dimethylhydrazine co-treated with Folic Acid] results in increased expression of LRRFIP1 mRNA (PMID 22206623)
- [1,2-Dimethylhydrazine co-treated with Folic Acid] results in decreased expression of LRRK2 mRNA (PMID 22206623)
- [Methionine deficiency co-treated with Choline deficiency co-treated with Folic Acid deficiency] results in decreased methylation of LRRN1 gene (PMID 20938992)
- [Methionine deficiency co-treated with Choline deficiency co-treated with Folic Acid deficiency] results in increased methylation of LRRN2 gene (PMID 20938992)
- [Methionine deficiency co-treated with Choline deficiency co-treated with Folic Acid deficiency] results in decreased methylation of LRRTM1 gene (PMID 20938992)
- [Methionine deficiency co-treated with Choline deficiency co-treated with Folic Acid deficiency] results in decreased expression of LRSAM1 mRNA (PMID 20938992)
- [Methionine deficiency co-treated with Choline deficiency co-treated with Folic Acid deficiency] results in increased methylation of LRTM2 gene (PMID 20938992)
- [1,2-Dimethylhydrazine co-treated with Folic Acid] results in decreased expression of LRWD1 mRNA (PMID 22206623)
- [Methionine deficiency co-treated with Choline deficiency co-treated with Folic Acid deficiency] results in increased methylation of LRWD1 gene (PMID 20938992)
- [1,2-Dimethylhydrazine co-treated with Folic Acid] results in decreased expression of LSM1 mRNA (PMID 22206623)
- [1,2-Dimethylhydrazine co-treated with Folic Acid] results in decreased expression of LSM10 mRNA (PMID 22206623)
- [Methionine deficiency co-treated with Choline deficiency co-treated with Folic Acid deficiency] results in decreased methylation of LSM11 gene (PMID 20938992)
- [Methionine deficiency co-treated with Choline deficiency co-treated with Folic Acid deficiency] results in increased methylation of LSM12 gene (PMID 20938992)
- [1,2-Dimethylhydrazine co-treated with Folic Acid] results in decreased expression of LSM14A mRNA (PMID 22206623)
- Folic Acid inhibits the reaction [1,2-Dimethylhydrazine results in increased expression of LSM2 mRNA] (PMID 22206623)
- [1,2-Dimethylhydrazine co-treated with Folic Acid] results in decreased expression of LSM3 mRNA (PMID 22206623)
- [1,2-Dimethylhydrazine co-treated with Folic Acid] results in decreased expression of LSM4 mRNA (PMID 22206623)
- [1,2-Dimethylhydrazine co-treated with Folic Acid] results in decreased expression of LSM5 mRNA (PMID 22206623)
- Folic Acid inhibits the reaction [1,2-Dimethylhydrazine results in increased expression of LSM6 mRNA] (PMID 22206623)
- [1,2-Dimethylhydrazine co-treated with Folic Acid] results in decreased expression of LSM7 mRNA (PMID 22206623)
- [1,2-Dimethylhydrazine co-treated with Folic Acid] results in decreased expression of LSM8 mRNA (PMID 22206623)
- [Methionine deficiency co-treated with Choline deficiency co-treated with Folic Acid deficiency] results in increased expression of LSP1 mRNA (PMID 20938992)
- [1,2-Dimethylhydrazine co-treated with Folic Acid] results in decreased expression of LSR mRNA (PMID 22206623)
- [Methionine deficiency co-treated with Choline deficiency co-treated with Folic Acid deficiency] results in decreased methylation of LTB4R2 gene (PMID 20938992)
- [Methionine deficiency co-treated with Choline deficiency co-treated with Folic Acid deficiency] results in increased expression of LTBP1 mRNA (PMID 20938992)
- [1,2-Dimethylhydrazine co-treated with Folic Acid] results in increased expression of LTBP2 mRNA (PMID 22206623)
- [Methionine deficiency co-treated with Choline deficiency co-treated with Folic Acid deficiency] results in increased expression of LTBP2 mRNA (PMID 20938992)
- [1,2-Dimethylhydrazine co-treated with Folic Acid] results in increased expression of LTBP3 mRNA (PMID 22206623)
- [Methionine deficiency co-treated with Choline deficiency co-treated with Folic Acid deficiency] results in increased expression of LTBP3 mRNA (PMID 20938992)
- [1,2-Dimethylhydrazine co-treated with Folic Acid] results in decreased expression of LTBP4 mRNA (PMID 22206623)
- [Methionine deficiency co-treated with Choline deficiency co-treated with Folic Acid deficiency] results in increased methylation of LTBP4 gene (PMID 20938992)
- Folic Acid inhibits the reaction [1,2-Dimethylhydrazine results in increased expression of LTBR mRNA] (PMID 22206623)
- [Methionine deficiency co-treated with Choline deficiency co-treated with Folic Acid deficiency] results in decreased methylation of LUC7L gene (PMID 20938992)
- [1,2-Dimethylhydrazine co-treated with Folic Acid] results in decreased expression of LUC7L3 mRNA (PMID 22206623)
- [Methionine deficiency co-treated with Choline deficiency co-treated with Folic Acid deficiency] results in increased expression of LUM mRNA (PMID 20938992)
- [1,2-Dimethylhydrazine co-treated with Folic Acid] results in decreased expression of LURAP1L mRNA (PMID 22206623)
- [Methionine deficiency co-treated with Choline deficiency co-treated with Folic Acid deficiency] results in decreased methylation of LXN gene (PMID 20938992)
- [1,2-Dimethylhydrazine co-treated with Folic Acid] results in decreased expression of LY6A mRNA (PMID 22206623)
- [Methionine deficiency co-treated with Choline deficiency co-treated with Folic Acid deficiency] results in increased expression of LY6C mRNA (PMID 20938992)
- [Methionine deficiency co-treated with Choline deficiency co-treated with Folic Acid deficiency] results in increased expression of LY6D mRNA (PMID 20938992)
- [1,2-Dimethylhydrazine co-treated with Folic Acid] results in increased expression of LY6G6C mRNA (PMID 22206623)
- [Methionine deficiency co-treated with Choline deficiency co-treated with Folic Acid deficiency] results in increased expression of LY6G6D mRNA (PMID 20938992)
- [Methionine deficiency co-treated with Choline deficiency co-treated with Folic Acid deficiency] results in increased expression of LY86 mRNA (PMID 20938992)
- [Methionine deficiency co-treated with Choline deficiency co-treated with Folic Acid deficiency] results in increased expression of LYL1 mRNA (PMID 20938992)
- [1,2-Dimethylhydrazine co-treated with Folic Acid] results in decreased expression of LYNX1 mRNA (PMID 22206623)
- [Methionine deficiency co-treated with Choline deficiency co-treated with Folic Acid deficiency] results in increased expression of LYNX1 mRNA (PMID 20938992)
- [1,2-Dimethylhydrazine co-treated with Folic Acid] results in decreased expression of LYPD8 mRNA (PMID 22206623)
- [1,2-Dimethylhydrazine co-treated with Folic Acid] results in decreased expression of LYPLA2 mRNA (PMID 22206623)
- [Methionine deficiency co-treated with Choline deficiency co-treated with Folic Acid deficiency] results in increased methylation of LYPLAL1 gene (PMID 20938992)
- [1,2-Dimethylhydrazine co-treated with Folic Acid] results in decreased expression of LYRM2 mRNA (PMID 22206623)
- [1,2-Dimethylhydrazine co-treated with Folic Acid] results in decreased expression of LYRM4 mRNA (PMID 22206623)
- [1,2-Dimethylhydrazine co-treated with Folic Acid] results in decreased expression of LYSET mRNA (PMID 22206623)
- Folic Acid inhibits the reaction [1,2-Dimethylhydrazine results in decreased expression of LYSMD1 mRNA] (PMID 22206623)
- Folic Acid inhibits the reaction [1,2-Dimethylhydrazine results in increased expression of LYSMD2 mRNA] (PMID 22206623)
- [Methionine deficiency co-treated with Choline deficiency co-treated with Folic Acid deficiency] results in increased expression of LYSMD2 mRNA (PMID 20938992)
- Folic Acid inhibits the reaction [1,2-Dimethylhydrazine results in decreased expression of LYVE1 mRNA] (PMID 22206623)
- Folic Acid inhibits the reaction [1,2-Dimethylhydrazine results in increased expression of LYZ1 mRNA] (PMID 22206623)
- [Methionine deficiency co-treated with Choline deficiency co-treated with Folic Acid deficiency] results in increased expression of LYZ1 mRNA (PMID 20938992)
- [Methionine deficiency co-treated with Choline deficiency co-treated with Folic Acid deficiency] results in increased expression of LYZ2 mRNA (PMID 20938992)
- [Methionine deficiency co-treated with Choline deficiency co-treated with Folic Acid deficiency] results in decreased methylation of LZTFL1 gene (PMID 20938992)
- [1,2-Dimethylhydrazine co-treated with Folic Acid] results in decreased expression of LZTR1 mRNA (PMID 22206623)
- [1,2-Dimethylhydrazine co-treated with Folic Acid] results in decreased expression of LZTS2 mRNA (PMID 22206623)
- [1,2-Dimethylhydrazine co-treated with Folic Acid] results in increased expression of LZTS3 mRNA (PMID 22206623)
- [Methionine deficiency co-treated with Choline deficiency co-treated with Folic Acid deficiency] results in decreased methylation of LZTS3 gene (PMID 20938992)
- [1,2-Dimethylhydrazine co-treated with Folic Acid] results in decreased expression of M6PR mRNA (PMID 22206623)
- [Methionine deficiency co-treated with Choline deficiency co-treated with Folic Acid deficiency] results in increased methylation of MAB21L1 gene (PMID 20938992)
- [1,2-Dimethylhydrazine co-treated with Folic Acid] results in increased expression of MACF1 mRNA (PMID 22206623)
- [1,2-Dimethylhydrazine co-treated with Folic Acid] results in increased expression of MACIR mRNA (PMID 22206623)
- [Methionine deficiency co-treated with Choline deficiency co-treated with Folic Acid deficiency] results in decreased expression of MACO1 mRNA (PMID 20938992)
- [1,2-Dimethylhydrazine co-treated with Folic Acid] results in decreased expression of MACROH2A1 mRNA (PMID 22206623)
- [Methionine deficiency co-treated with Choline deficiency co-treated with Folic Acid deficiency] results in decreased methylation of MACROH2A1 gene (PMID 20938992)
- [Methionine deficiency co-treated with Choline deficiency co-treated with Folic Acid deficiency] results in increased expression of MACROH2A3 mRNA (PMID 20938992)
- [1,2-Dimethylhydrazine co-treated with Folic Acid] results in decreased expression of MAD2L1BP mRNA (PMID 22206623)
- [1,2-Dimethylhydrazine co-treated with Folic Acid] results in increased expression of MADCAM1 mRNA (PMID 22206623)
- [Methionine deficiency co-treated with Choline deficiency co-treated with Folic Acid deficiency] results in decreased expression of MADD mRNA (PMID 20938992)
- Folic Acid inhibits the reaction [1,2-Dimethylhydrazine results in increased expression of MAEA mRNA] (PMID 22206623)
- [Methionine deficiency co-treated with Choline deficiency co-treated with Folic Acid deficiency] results in decreased methylation of MAFB gene (PMID 20938992)
- [1,2-Dimethylhydrazine co-treated with Folic Acid] results in decreased expression of MAFF mRNA (PMID 22206623)
- [Methionine deficiency co-treated with Choline deficiency co-treated with Folic Acid deficiency] results in decreased methylation of MAFF gene (PMID 20938992)
- [1,2-Dimethylhydrazine co-treated with Folic Acid] results in decreased expression of MAFK mRNA (PMID 22206623)
- [1,2-Dimethylhydrazine co-treated with Folic Acid] results in decreased expression of MAGED1 mRNA (PMID 22206623)
- [Methionine deficiency co-treated with Choline deficiency co-treated with Folic Acid deficiency] results in decreased methylation of MAGED1 gene (PMID 20938992)
- [Methionine deficiency co-treated with Choline deficiency co-treated with Folic Acid deficiency] results in increased expression of MAGED2 mRNA (PMID 20938992)
- [Methionine deficiency co-treated with Choline deficiency co-treated with Folic Acid deficiency] results in increased methylation of MAGEE1 gene (PMID 20938992)
- [Methionine deficiency co-treated with Choline deficiency co-treated with Folic Acid deficiency] results in decreased methylation of MAGI1 gene (PMID 20938992)
- [1,2-Dimethylhydrazine co-treated with Folic Acid] results in decreased expression of MAGOH mRNA (PMID 22206623)
- [1,2-Dimethylhydrazine co-treated with Folic Acid] results in decreased expression of MAGOHB mRNA (PMID 22206623)
- [1,2-Dimethylhydrazine co-treated with Folic Acid] results in decreased expression of MAIP1 mRNA (PMID 22206623)
- [Methionine deficiency co-treated with Choline deficiency co-treated with Folic Acid deficiency] results in decreased methylation of and results in increased expression of MAL (PMID 20938992)
- [Methionine deficiency co-treated with Choline deficiency co-treated with Folic Acid deficiency] results in decreased methylation of MAL gene (PMID 20938992)
- [Methionine deficiency co-treated with Choline deficiency co-treated with Folic Acid deficiency] results in increased expression of MAL mRNA (PMID 20938992)
- [1,2-Dimethylhydrazine co-treated with Folic Acid] results in decreased expression of MAL2 mRNA (PMID 22206623)
- [1,2-Dimethylhydrazine co-treated with Folic Acid] results in decreased expression of MALL mRNA (PMID 22206623)
- [1,2-Dimethylhydrazine co-treated with Folic Acid] results in decreased expression of MALSU1 mRNA (PMID 22206623)
- [Methionine deficiency co-treated with Choline deficiency co-treated with Folic Acid deficiency] results in increased expression of MAMDC2 mRNA (PMID 20938992)
- [Methionine deficiency co-treated with Choline deficiency co-treated with Folic Acid deficiency] results in increased methylation of MAML1 gene (PMID 20938992)
- [Methionine deficiency co-treated with Choline deficiency co-treated with Folic Acid deficiency] results in decreased expression of MAN1A mRNA (PMID 20938992)
- Folic Acid inhibits the reaction [1,2-Dimethylhydrazine results in decreased expression of MAN1C1 mRNA] (PMID 22206623)
- [Methionine deficiency co-treated with Choline deficiency co-treated with Folic Acid deficiency] results in decreased methylation of MAN1C1 gene (PMID 20938992)
- [1,2-Dimethylhydrazine co-treated with Folic Acid] results in decreased expression of MAN2A1 mRNA (PMID 22206623)
- [Methionine deficiency co-treated with Choline deficiency co-treated with Folic Acid deficiency] results in decreased methylation of MAN2A1 gene (PMID 20938992)
- [Methionine deficiency co-treated with Choline deficiency co-treated with Folic Acid deficiency] results in decreased expression of MAN2A2 mRNA (PMID 20938992)
- [1,2-Dimethylhydrazine co-treated with Folic Acid] results in decreased expression of MAN2B2 mRNA (PMID 22206623)
- Folic Acid inhibits the reaction [1,2-Dimethylhydrazine results in decreased expression of MAN2C1 mRNA] (PMID 22206623)
- [1,2-Dimethylhydrazine co-treated with Folic Acid] results in decreased expression of MANBAL mRNA (PMID 22206623)
- [1,2-Dimethylhydrazine co-treated with Folic Acid] results in decreased expression of MANF mRNA (PMID 22206623)
- [1,2-Dimethylhydrazine co-treated with Folic Acid] results in decreased expression of MANSC1 mRNA (PMID 22206623)
- [Methionine deficiency co-treated with Choline deficiency co-treated with Folic Acid deficiency] results in increased expression of MANSC1 mRNA (PMID 20938992)
- [1,2-Dimethylhydrazine co-treated with Folic Acid] results in decreased expression of MAOA mRNA (PMID 22206623)
- [Methionine deficiency co-treated with Choline deficiency co-treated with Folic Acid deficiency] results in increased expression of MAOA mRNA (PMID 20938992)
- [1,2-Dimethylhydrazine co-treated with Folic Acid] results in increased expression of MAP1B mRNA (PMID 22206623)
- [1,2-Dimethylhydrazine co-treated with Folic Acid] results in decreased expression of MAP1LC3A mRNA (PMID 22206623)
- [1,2-Dimethylhydrazine co-treated with Folic Acid] results in decreased expression of MAP1LC3B mRNA (PMID 22206623)
- [1,2-Dimethylhydrazine co-treated with Folic Acid] results in decreased expression of MAP1S mRNA (PMID 22206623)
- [Methionine deficiency co-treated with Choline deficiency co-treated with Folic Acid deficiency] results in decreased methylation of MAP1S gene (PMID 20938992)
- [Methionine deficiency co-treated with Choline deficiency co-treated with Folic Acid deficiency] results in increased expression of MAP2 mRNA (PMID 20938992)
- [1,2-Dimethylhydrazine co-treated with Folic Acid] results in decreased expression of MAP2K1 mRNA (PMID 22206623)
- [1,2-Dimethylhydrazine co-treated with Folic Acid] results in decreased expression of MAP2K2 mRNA (PMID 22206623)
- [1,2-Dimethylhydrazine co-treated with Folic Acid] results in decreased expression of MAP2K3 mRNA (PMID 22206623)
- [Methionine deficiency co-treated with Choline deficiency co-treated with Folic Acid deficiency] results in decreased expression of MAP2K5 mRNA (PMID 20938992)
- [1,2-Dimethylhydrazine co-treated with Folic Acid] results in decreased expression of MAP3K11 mRNA (PMID 22206623)
- [Methionine deficiency co-treated with Choline deficiency co-treated with Folic Acid deficiency] results in increased expression of MAP3K6 mRNA (PMID 20938992)
- [Methionine deficiency co-treated with Choline deficiency co-treated with Folic Acid deficiency] results in decreased methylation of MAP3K8 gene (PMID 20938992)
- [Methionine co-treated with Choline co-treated with Folic Acid co-treated with Betaine co-treated with Vitamin B 12 co-treated with Zinc] results in decreased expression of MAP4K1 mRNA (PMID 33549593)
- [Methionine deficiency co-treated with Choline deficiency co-treated with Folic Acid deficiency] results in increased expression of MAP4K1 mRNA (PMID 20938992)
- Folic Acid inhibits the reaction [1,2-Dimethylhydrazine results in decreased expression of MAP4K3 mRNA] (PMID 22206623)
- [Methionine deficiency co-treated with Choline deficiency co-treated with Folic Acid deficiency] results in increased expression of MAP4K4 mRNA (PMID 20938992)
- Folic Acid inhibits the reaction [1,2-Dimethylhydrazine results in decreased expression of MAP4K5 mRNA] (PMID 22206623)
- [Methionine deficiency co-treated with Choline deficiency co-treated with Folic Acid deficiency] results in increased methylation of MAP6 gene (PMID 20938992)
- [Methionine deficiency co-treated with Choline deficiency co-treated with Folic Acid deficiency] results in increased methylation of MAP7D1 gene (PMID 20938992)
- [1,2-Dimethylhydrazine co-treated with Folic Acid] results in decreased expression of MAPK1 mRNA (PMID 22206623)
- Folic Acid inhibits the reaction [Lipopolysaccharides results in increased phosphorylation of MAPK1 protein] (PMID 21528358)
- [1,2-Dimethylhydrazine co-treated with Folic Acid] results in increased expression of MAPK11 mRNA (PMID 22206623)
- [1,2-Dimethylhydrazine co-treated with Folic Acid] results in decreased expression of MAPK13 mRNA (PMID 22206623)
- [Methionine deficiency co-treated with Choline deficiency co-treated with Folic Acid deficiency] results in increased expression of MAPK13 mRNA (PMID 20938992)
- Folic Acid inhibits the reaction [sodium arsenite results in increased phosphorylation of and affects the localization of MAPK14 protein] (PMID 39720976)
- [Methionine deficiency co-treated with Choline deficiency co-treated with Folic Acid deficiency] results in decreased methylation of MAPK15 gene (PMID 20938992)
